1-octen-3-ol
Stomoxys calcitrans, Comparative Toxicogenomics Database, MeSH C038844

Effects on cell and tissue processes:
- 1-octen-3-ol results in increased chemosensory behavior (PMID 23564737)
- 1-octen-3-ol results in increased detection of host (PMID 23564737)
- 1-octen-3-ol results in increased flight behavior (PMID 23564737)
- Oils, Volatile inhibits the reaction [1-octen-3-ol results in increased flight behavior] (PMID 23564737)
- 1-octen-3-ol results in increased positive regulation of host-seeking behavior (PMID 23564737)
- Oils, Volatile inhibits the reaction [1-octen-3-ol results in increased positive regulation of host-seeking behavior] (PMID 23564737)
- 1-octen-3-ol promotes the reaction [Oils, Volatile results in increased response to odorant], in Arthropod Antennae (PMID 23564737)
- 1-octen-3-ol results in increased response to odorant, in Arthropod Antennae (PMID 23564737)
- Oils, Volatile promotes the reaction [1-octen-3-ol results in increased response to odorant], in Arthropod Antennae (PMID 23564737)
